an L-N,N-dihydroxypolyhomomethionine (cpd43389) in ModelSEED biochemistry

Formed in:
- O2 + reduced [NADPH--hemoprotein reductase] + an L-N-hydroxypolyhomomethionine <=> H2O + H+ + oxidized [NADPH--hemoprotein reductase] + an L-N,N-dihydroxypolyhomomethionine (rxn53230)
Consumed in:
- H+ + an L-N,N-dihydroxypolyhomomethionine <=> H2O + CO2 + an (E)-omega-(methylsulfanyl)-alkanal oxime (rxn53231)